Ligand: NNC 11-1314
Type: synthetic organic

Targets:
M1 receptor [CHRM1] (agonist, full agonist; pKi 7.4; human; PMID 11504829)
M2 receptor [CHRM2] (agonist, full agonist; pKi 7.2; human; PMID 11504829)
M3 receptor [CHRM3] (agonist, full agonist; pKi 7.1-7.7; human; PMID 11504829)
M4 receptor [CHRM4] (agonist, full agonist; pKi 7.3; human; PMID 11504829)
M5 receptor [CHRM5] (agonist, full agonist; pKi 7.8; human; PMID 11504829)